Organism: Pseudomonas aeruginosa PAO1
Location: Periplasmic
General function: protein folding, movement of cell or subcellular component, pilus organization, chaperone-mediated protein folding, cell wall organization, cell adhesion, pathogenesis, cellular response to oxygen levels

Protein: chaperone CupA2 probable pili assembly chaperone; component of adhesin (cupA2, PA2129)